Valdecoxib Predicted Metabolism Pathway (SMP0174565, PW176240)

Organism: Homo sapiens
Category: Metabolic

Description
Metabolites of Valdecoxib are predicted with biotransformer.

Proteins
Cytochrome P450 3A4 (CYP3A4, P08684)

Compounds and other labels in the diagram
Liver; Valdecoxib

References
PMID 35536252, PMID 11181494, PMID 3460094, PMID 3267210